MNXR134215: reaction in the MetaNetX namespace

Reaction: acetyl-CoA + L-alanine = CoA + (2R)-2-amino-4-oxopentanoate
Mass and charge balanced.
EC numbers: 2.3.1.-

The same reaction in each source database:
- ModelSEED rxn00281: Acetyl-CoA + L-Alanine = CoA + 2-Amino-4-oxopentanoate
